EC 1.14.18.1: tyrosinase

Reaction catalysed:
- L-tyrosine + O2 = L-dopaquinone + H2O
- 2 L-dopa + O2 = 2 L-dopaquinone + 2 H2O
Other names: cresolase; monophenol monooxygenase; monophenol oxidase; N-acetyl-6-hydroxytryptophan oxidase; phenolase; tyrosine-dopa oxidase
Comments:
- Found in a broad variety of bacteria, fungi, plants, insects, crustaceans, and mammals, which is involved in the synthesis of betalains and melanin.
- The enzyme, which is activated upon binding molecular oxygen, can catalyze both a monophenolase reaction cycle or a diphenolase reaction cycle.
- During the monophenolase cycle, one of the bound oxygen atoms is transferred to a monophenol (such as L-tyrosine), generating an O-diphenol intermediate, which is subsequently oxidized to an o-quinone and released, along with a water molecule.
- The enzyme remains in an inactive deoxy state, and is restored to the active oxy state by the binding of a new oxygen molecule.
- During the diphenolase cycle the enzyme binds an external diphenol molecule (such as L-dopa) and oxidizes it to an O-quinone that is released along with a water molecule, leaving the enzyme in the intermediate met state.
- The enzyme then binds a second diphenol molecule and repeats the process, ending in a deoxy state.
- The second reaction is identical to that catalyzed by the related enzyme catechol oxidase (EC 1.10.3.1).
- However, the latter can not catalyze the hydroxylation or monooxygenation of monophenols.
- Formerly EC 1.14.17.2.
Class: Oxidoreductases (EC 1.-.-.-) > Acting on paired donors, with incorporation or reduction of molecular oxygen. The oxygen incorporated need not be derived from O2 (EC 1.14.-.-) > With another compound as one donor, and incorporation of one atom of oxygen (EC 1.14.18.-)
Rhea reactions: L-tyrosine + O2 = L-dopaquinone + H2O (RHEA:18117); 2 L-dopa + O2 = 2 L-dopaquinone + 2 H2O (RHEA:34287)
Cofactors recorded on its proteins: Cu(2+) (41)
Pathways recorded on its proteins:
- Mycotoxin biosynthesis (2)

Swiss-Prot proteins (41 in 34 organisms):
- Agaricus bisporus (White button mushroom): PPO1 (Q00024), PPO2 (O42713), PPO3 (C7FF04), PPO4 (C7FF05)
- Aspergillus flavus (strain ATCC 200026 / FGSC A1120 / IAM 13836 / NRRL 3357 / JCM 12722 / SRRC 167): ustQ (B8NM74)
- Aspergillus fumigatus (strain ATCC MYA-4609 / CBS 101355 / FGSC A1100 / Af293) (Neosartorya fumigata): tyr1 (Q8J130)
- Aspergillus oryzae (strain ATCC 42149 / RIB 40) (Yellow koji mold): melO (Q00234)
- Bombyx mori (Silk moth): Q27451, Q27452
- Bos taurus (Bovine): TYR (Q8MIU0)
- Canis lupus familiaris (Dog) (Canis familiaris): TYR (P54834)
- Coturnix japonica (Japanese quail) (Coturnix coturnix japonica): TYR (Q08410)
- Drosophila erecta (Fruit fly): PPO3 (Q8I1F6)
- Drosophila melanogaster (Fruit fly): PPO2 (Q9V521), PPO3 (Q9W1V6)
- Felis catus (Cat) (Felis silvestris catus): TYR (P55033)
- Galleria mellonella (Greater wax moth): Q6UEH6
- Gallus gallus (Chicken): TYR (P55024)
- Gorilla gorilla gorilla (Western lowland gorilla): TYR (Q9BDE0)
- Hahella sp. (strain CCB-MM4): BTA51_09820 (A0A261GRE4), BTA51_03560 (A0A261GVB1)
- Homo sapiens (Human): TYR (P14679)
- Manduca sexta (Tobacco hawkmoth) (Tobacco hornworm): O44249, ppo (Q25519)
- Mus musculus (Mouse): Tyr (P11344)
- Neurospora crassa (strain ATCC 24698 / 74-OR23-1A / CBS 708.71 / DSM 1257 / FGSC 987): T (P00440)
- Oryzias latipes (Japanese rice fish) (Japanese killifish): tyr (P55025)
- Pelodiscus sinensis (Chinese softshell turtle) (Trionyx sinensis): TYR (P55026)
- Pelophylax lessonae (Pool frog) (Rana lessonae): Tyr (Q0MVP0)
- Pelophylax nigromaculatus (Black-spotted frog) (Rana nigromaculata): TYR (Q04604)
- Pholiota microspora (White-rot fungus) (Pholiota nameko): tyr1 (A7BHQ9)
- Podospora anserina (Pleurage anserina): TYR (Q92396)
- Rhizobium meliloti (Ensifer meliloti) (Sinorhizobium meliloti): mepA (P33180)
- Sarcophaga argyrostoma (Flesh fly) (Liopygia argyrostoma): PPO3 (C0HJM0)
- Simulium damnosum (Black fly): P85046
- Spodoptera litura (Asian cotton leafworm): PPO1 (Q3ZPT5)
- Streptomyces antibioticus: melC2 (P07524)
- Streptomyces galbus: melC2 (P55022)
- Streptomyces glaucescens: melC2 (P06845)
- Streptomyces lincolnensis: melC2 (P55023)
- Ustilaginoidea virens (Rice false smut fungus) (Villosiclava virens): ustQ (A0A8E5HUS5)
